L-valine biosynthesis in Brucella anthropi (strain ATCC 49188 / DSM 6882 / CCUG 24695 / JCM 21032 / LMG 3331 / NBRC 15819 / NCTC 12168 / Alc 37) (Ochrobactrum anthropi)

Class: Amino-acid biosynthesis

Sub-pathway: L-valine from pyruvate
Step 2 of 4: Ketol-acid reductoisomerase (NADP(+)), gene ilvC (Oant_1813), UniProt A6WZX5, EC 1.1.1.86
  (2R)-2,3-dihydroxy-3-methylbutanoate + NADP(+) = (2S)-2-acetolactate + NADPH + H(+) [RHEA:22068]
  (2R,3R)-2,3-dihydroxy-3-methylpentanoate + NADP(+) = (S)-2-ethyl-2-hydroxy-3-oxobutanoate + NADPH + H(+) [RHEA:13493]
  Cofactors: Mg(2+)
  Evidence for the pathway: by sequence model
Step 3 of 4: Dihydroxy-acid dehydratase, gene ilvD (Oant_0112), UniProt A6WV39, EC 4.2.1.9
  (2R)-2,3-dihydroxy-3-methylbutanoate => 3-methyl-2-oxobutanoate + H2O [RHEA:24809]
  (2R,3R)-2,3-dihydroxy-3-methylpentanoate => (S)-3-methyl-2-oxopentanoate + H2O [RHEA:27694]
  Cofactors: [2Fe-2S] cluster, Mg(2+)
  Evidence for the pathway: by sequence model
